hepatic triacylglycerol lipase
KEGG ortholog K22283
Symbol: LIPC
EC: 3.1.1.3

[Reactions catalysed]
* Triacylglycerol + H2O <=> 1,2-Diacyl-sn-glycerol + Fatty acid (R02250)
* 1,2-Diacyl-sn-glycerol + H2O <=> 1-Acylglycerol + Fatty acid (R02687)

[Pathways]
* Glycerolipid metabolism (map00561)
* Metabolic pathways (map01100)
* Biosynthesis of secondary metabolites (map01110)
* Cholesterol metabolism (map04979)

[Modules]
* Acylglycerol degradation (M00098)

[Diseases]
* Hepatic lipase deficiency (H02329)

[Functional classification]
* Enzymes > 3. Hydrolases > 3.1  Acting on ester bonds > 3.1.1  Carboxylic-ester hydrolases > 3.1.1.3  triacylglycerol lipase

[Genes in model organisms]
* Homo sapiens (human): LIPC
* Mus musculus (house mouse): Lipc
* Rattus norvegicus (rat): Lipc
* Danio rerio (zebrafish): lipcb, lipca

[Cross-references]
* GO: 0004806

[References]
* Martin GA et al. Isolation and cDNA sequence of human postheparin plasma hepatic triglyceride lipase. J Biol Chem 263:10907-14 (1988) PMID:2839510
